MetaCyc pathway: L-selenocysteine biosynthesis II (archaea and eukaryotes)

5 reactions in ModelSEED biochemistry, ordered through shared intermediates.

1. rxn26009 | RXN0-2161.c | ATP + L-Serine + H+ + SEC-tRNAs <=> PPi + AMP + L-seryl-SEC-tRNAs | EC 6.1.1.11
2. rxn20823 | PSTK | ATP + L-seryl-SEC-tRNAs <=> ADP + O-phospho-L-seryl-tRNASecs | EC 2.7.1.164
3. rxn20824 | SLA/LP | 2 H+ + Selenophosphate + O-phospho-L-seryl-tRNASecs <=> PPi + Charged-SEC-tRNAs | EC 2.9.1.2
4. rxn44449 | unnamed reaction | ATP + L-Serine + ALA-tRNAs <=> PPi + AMP + 2 H+ + L-seryl-SEC-tRNAs
5. rxn44103 | unnamed reaction | H2O + H+ + Selenophosphate + O-phospho-L-seryl-tRNASecs <=> 2 Phosphate + Charged-SEC-tRNAs | EC 2.9.1.2

Classes: L-selenocysteine Biosynthesis; Proteinogenic Amino Acid Biosynthesis; Amino Acid Biosynthesis